# 4Fe-4S
Organism: Homo sapiens
Source: UniProt keyword, keyword

Members (40):
ABCE1, ACO1, ACO2, BRIP1, CDK5RAP1, CDKAL1, CIAO3, CIAPIN1, DDX11, DNA2, DPYD, ELP3, ERCC2, ETFDH, EXO5, IREB2, LIAS, METTL17, MOCS1, MUTYH, NDUFS1, NDUFS2, NDUFS7, NDUFS8, NDUFV1, NTHL1, NUBP1, NUBP2, NUBPL, POLD1, POLE, PPAT, PRIM2, REV3L, RSAD1, RSAD2, RTEL1, SDHB, TYW1, TYW1B